ShiP, Cytochrome P450 (MITE MITE0000530; uniprot UPI000910CE4E, genpept SHF91911.1)

Cofactors: Heme, Fe
Dual C–N bond formation on the core peptide WDW

Reaction 1: biaryl bond formation. ShiP catalyzes two C-N bond formation on the core motif WDW
  CCC(C)C(NC(=O)C(CCCNC(=N)N)NC(=O)C(CCCNC(=N)N)NC(=O)C(CC(C)C)NC(=O)C(CCSC)NC(=O)C(C)NC(=O)C(NC(=O)C(N)CCSC)C(C)O)C(=O)NC(Cc1ccccc1)C(=O)NC(CO)C(=O)NC(C(=O)NC(CCCCN)C(=O)N1CCCC1C(=O)NC(CO)C(=O)NC(CCCNC(=N)N)C(=O)NC(CCCNC(=N)N)C(=O)NC(Cc1c[nH]c2ccccc12)C(=O)NC(CC(=O)O)C(=O)NC(Cc1c[nH]c2ccccc12)C(=O)O)C(C)O => CCC(C)C(NC(=O)C(CCCNC(=N)N)NC(=O)C(CCCNC(=N)N)NC(=O)C(CC(C)C)NC(=O)C(CCSC)NC(=O)C(C)NC(=O)C(NC(=O)C(N)CCSC)C(C)O)C(=O)NC(Cc1ccccc1)C(=O)NC(CO)C(=O)NC(C(=O)NC(CCCCN)C(=O)N1CCCC1C(=O)NC(CO)C(=O)NC(CCCNC(=N)N)C(=O)NC(CCCNC(=N)N)C(=O)N1C2CC3(c4ccccc4NC13)n1cc(c3ccccc31)CC(C(=O)O)NC(=O)C(CC(=O)O)NC2=O)C(C)O (ShiP installs dual C–N linkages (Trp1-C to backbone-N; Trp1-C to Trp3-N) on the core motif WDW of precursor peptide ShiA. The cross-linked mature product Hindustmycin, retains N-terminal arginine residue which undergoes spontaneous cyclization, incorporating a methylene carbon to bridge its amine group to the N of Trp1. ShiA: MTAMLRRIFSTKPSRRWDW) [intermediate]
  reaction SMARTS: [#6:1]-[#6:2]-[#6:3](-[#6:5](-[#6:65](-[#7:67]-[#6:68](-[#6:76](-[#7:78]-[#6:79](-[#6:82](-[#7:84]-[#6:85](-[#6:169](-[#8:171])-[#6:170])-[#6:86](-[#7:88]-[#6:89](-[#6:95](-[#7:97]1-[#6:101](-[#6:102](-[#7:104]-[#6:105](-[#6:108](-[#7:110]-[#6:111](-[#6:119](-[#7:121]-[#6:122](-[#6:130](-[#7:132]-[#6:133](-[#6:144](-[#7:146]-[#6:147](-[#6:152](-[#7:154]-[#6:155](-[#6:166](-[#8:168])=[#8:167])-[#6:156]-[#6:157]2:[#6:165]3:[#6:160](:[#6:161]:[#6:162]:[#6:163]:[#6:164]:3):[#7:159]:[#6:158]:2)=[#8:153])-[#6:148]-[#6:149](-[#8:151])=[#8:150])=[#8:145])-[#6:134]-[#6:135]2:[#6:143]3:[#6:138](:[#6:139]:[#6:140]:[#6:141]:[#6:142]:3):[#7:137]:[#6:136]:2)=[#8:131])-[#6:123]-[#6:124]-[#6:125]-[#7:126]-[#6:127](-[#7:129])=[#7:128])=[#8:120])-[#6:112]-[#6:113]-[#6:114]-[#7:115]-[#6:116](-[#7:118])=[#7:117])=[#8:109])-[#6:106]-[#8:107])=[#8:103])-[#6:100]-[#6:99]-[#6:98]-1)=[#8:96])-[#6:90]-[#6:91]-[#6:92]-[#6:93]-[#7:94])=[#8:87])=[#8:83])-[#6:80]-[#8:81])=[#8:77])-[#6:69]-[#6:70]1:[#6:75]:[#6:74]:[#6:73]:[#6:72]:[#6:71]:1)=[#8:66])-[#7:6]-[#6:7](-[#6:9](-[#7:17]-[#6:18](-[#6:20](-[#7:28]-[#6:29](-[#6:31](-[#7:36]-[#6:37](-[#6:39](-[#7:44]-[#6:45](-[#6:47](-[#7:49]-[#6:50](-[#6:52](-[#6:62](-[#8:64])-[#6:63])-[#7:53]-[#6:54](-[#6:56](-[#6:58]-[#6:59]-[#16:60]-[#6:61])-[#7:57])=[#8:55])=[#8:51])-[#6:48])=[#8:46])-[#6:40]-[#6:41]-[#16:42]-[#6:43])=[#8:38])-[#6:32]-[#6:33](-[#6:35])-[#6:34])=[#8:30])-[#6:21]-[#6:22]-[#6:23]-[#7:24]-[#6:25](-[#7:27])=[#7:26])=[#8:19])-[#6:10]-[#6:11]-[#6:12]-[#7:13]-[#6:14](-[#7:16])=[#7:15])=[#8:8])-[#6:4]>>[#6:1]-[#6:2]-[#6:3](-[#6:5](-[#6:65](-[#7:67]-[#6:68](-[#6:76](-[#7:78]-[#6:79](-[#6:82](-[#7:84]-[#6:85](-[#6:169](-[#8:171])-[#6:170])-[#6:86](-[#7:88]-[#6:89](-[#6:95](-[#7:97]1-[#6:101](-[#6:102](-[#7:104]-[#6:105](-[#6:108](-[#7:110]-[#6:111](-[#6:119](-[#7:121]-[#6:122](-[#6:130](-[#7:132]2-[#6:136]3-[#7:137]-[#6:138]4:[#6:143](-[#6:135]5-3-[#7:159]3:[#6:160]6:[#6:165](:[#6:157](:[#6:158]:3)-[#6:156]-[#6:155](-[#6:166](-[#8:168])=[#8:167])-[#7:154]-[#6:152](=[#8:153])-[#6:147](-[#6:148]-[#6:149](-[#8:151])=[#8:150])-[#7:146]-[#6:144](=[#8:145])-[#6:133]-2-[#6:134]-5):[#6:164]:[#6:163]:[#6:162]:[#6:161]:6):[#6:142]:[#6:141]:[#6:140]:[#6:139]:4)=[#8:131])-[#6:123]-[#6:124]-[#6:125]-[#7:126]-[#6:127](-[#7:129])=[#7:128])=[#8:120])-[#6:112]-[#6:113]-[#6:114]-[#7:115]-[#6:116](-[#7:118])=[#7:117])=[#8:109])-[#6:106]-[#8:107])=[#8:103])-[#6:100]-[#6:99]-[#6:98]-1)=[#8:96])-[#6:90]-[#6:91]-[#6:92]-[#6:93]-[#7:94])=[#8:87])=[#8:83])-[#6:80]-[#8:81])=[#8:77])-[#6:69]-[#6:70]1:[#6:71]:[#6:72]:[#6:73]:[#6:74]:[#6:75]:1)=[#8:66])-[#7:6]-[#6:7](-[#6:9](-[#7:17]-[#6:18](-[#6:20](-[#7:28]-[#6:29](-[#6:31](-[#7:36]-[#6:37](-[#6:39](-[#7:44]-[#6:45](-[#6:47](-[#7:49]-[#6:50](-[#6:52](-[#6:62](-[#8:64])-[#6:63])-[#7:53]-[#6:54](-[#6:56](-[#6:58]-[#6:59]-[#16:60]-[#6:61])-[#7:57])=[#8:55])=[#8:51])-[#6:48])=[#8:46])-[#6:40]-[#6:41]-[#16:42]-[#6:43])=[#8:38])-[#6:32]-[#6:33](-[#6:34])-[#6:35])=[#8:30])-[#6:21]-[#6:22]-[#6:23]-[#7:24]-[#6:25](-[#7:27])=[#7:26])=[#8:19])-[#6:10]-[#6:11]-[#6:12]-[#7:13]-[#6:14](-[#7:16])=[#7:15])=[#8:8])-[#6:4]
  evidence: Heterologous expression; doi:10.1021/jacs.3c07416

References: doi:10.1021/jacs.3c07416